Reaction: plastoquinol:oxidized-plastocyanin oxidoreductase
KEGG reaction R08409

Equation:
Plastoquinol-9 + 2 Oxidized plastocyanin + 2 H+ <=> Plastoquinone-9 + 2 Reduced plastocyanin + 4 H+

Compounds:
- H+ (C00080, H)
- Reduced plastocyanin (C03025)
- Oxidized plastocyanin (C03162)
- Plastoquinone-9 (C10385, C53H80O2)
- Plastoquinol-9 (C16695, C53H82O2)

Substrate-product pairs:
- Plastoquinone-9 / Plastoquinol-9 (RC01002)

Enzymes:
- plastoquinol---plastocyanin reductase (EC 7.1.1.6)

Orthologs:
- cytochrome b6-f complex iron-sulfur subunit (petC, K02636): Arabidopsis PETC
